superpathway of menaquinol-13 biosynthesis

Organisms with evidence: Arabidopsis thaliana, Pseudomonas aeruginosa, Vibrio cholerae, Bacillus subtilis, Escherichia coli str. K-12 substr. MG1655, Yersinia enterocolitica, Catharanthus roseus, Enterococcus faecalis, Synechocystis sp. PCC 6803, Mycobacterium tuberculosis H37Rv
Source: MetaCyc
The source copy stores no step order; order and directions below are inferred from shared metabolites.

Reaction steps:
1. chorismate <=> isochorismate (EC 5.4.4.2; ISOCHORSYN-RXN)
   enzyme: isochorismate synthase [Arabidopsis thaliana], encoded by ICS1 (At1g74710); located in chloroplast
   enzyme: isochorismate synthase [Pseudomonas aeruginosa], encoded by pchA (PA4231)
   enzyme: vibriobactin-specific isochorismate synthase [Vibrio cholerae], encoded by vibC (VC_0773)
   enzyme: isochorismate synthase [Bacillus subtilis], encoded by menF (BSU30830), dhbC (BSU31990)
   enzyme: isochorismate synthase, gene not recorded; cofactors: Mg2+
   enzyme: isochorismate synthase [Escherichia coli], encoded by entC (b0593); cofactors: Mg2+
   enzyme: isochorismate synthase [Escherichia coli], encoded by menF (b2265); cofactors: Mg2+; inhibited by N-ethylmaleimide, 2-mercaptoethanol, L-dithiothreitol; located in cytosol
   enzyme: isochorismate synthase [Yersinia enterocolitica], encoded by irp9 (Q9X9I8)
   enzyme: isochorismate synthase [Catharanthus roseus], encoded by ICS
2. H+ + isochorismate + 2-oxoglutarate => 2-succinyl-5-enolpyruvoyl-6-hydroxy-3-cyclohexene-1-carboxylate + CO2 (EC 2.2.1.9; 2.5.1.64-RXN)
   enzyme: 2-succinyl-6-hydroxy-2,4-cyclohexadiene-1-carboxylate synthase, gene not recorded (protein PHYLLO [multifunctional])
   enzyme: 2-succinyl-5-enolpyruvyl-6-hydroxy-3-cyclohexene-1-carboxylate synthase [Bacillus subtilis], encoded by menD (BSU30820)
   enzyme: 2-succinyl-5-enolpyruvyl-6-hydroxy-3-cyclohexene-1-carboxylate synthase, gene not recorded; cofactors: thiamine diphosphate, Mn2+
   enzyme: 2-succinyl-5-enolpyruvyl-6-hydroxy-3-cyclohexene-1-carboxylate synthase [Escherichia coli], encoded by menD (b2264); cofactors: thiamine diphosphate, Mg2+, Mn2+; inhibited by tetrahydrothiamine diphosphate
   enzyme: 2-succinyl-5-enolpyruvyl-6-hydroxy-3-cyclohexene-1-carboxylate synthase [Enterococcus faecalis], encoded by menD (EF_0448)
   enzyme: 2-succinyl-5-enolpyruvyl-6-hydroxy-3-cyclohexene-1-carboxylate synthase [Synechocystis sp. PCC 6803], encoded by menD (sll0603)
   enzyme: 2-succinyl-5-enolpyruvyl-6-hydroxy-3-cyclohexene-1-carboxylate synthase [Arabidopsis thaliana], encoded by PHYLLO; located in chloroplast
3. 2-succinyl-5-enolpyruvoyl-6-hydroxy-3-cyclohexene-1-carboxylate => (1R,6R)-6-hydroxy-2-succinylcyclohexa-2,4-diene-1-carboxylate + pyruvate (EC 4.2.99.20; RXN-9310)
   enzyme: (1R,6R)-2-succinyl-6-hydroxy-2,4-cyclohexadiene-1-carboxylate synthase [Escherichia coli], encoded by menH (b2263); located in cytosol
   enzyme: (1R,6R)-2-succinyl-6-hydroxy-2,4-cyclohexadiene-1-carboxylate synthase, gene not recorded (protein PHYLLO [multifunctional])
   enzyme: (1R,6R)-2-succinyl-6-hydroxy-2,4-cyclohexadiene-1-carboxylate synthase [Arabidopsis thaliana], encoded by PHYLLO; located in chloroplast
4. (1R,6R)-6-hydroxy-2-succinylcyclohexa-2,4-diene-1-carboxylate => 2-succinylbenzoate + H2O (EC 4.2.1.113; O-SUCCINYLBENZOATE-COA-SYN-RXN)
   enzyme: o-succinylbenzoate synthase, gene not recorded (protein PHYLLO [multifunctional])
   enzyme: o-succinylbenzoate synthase [Escherichia coli], encoded by menC (b2261); cofactors: Mg2+; located in cytosol
   enzyme: O-succinylbenzoate synthase, gene not recorded; cofactors: thiamine diphosphate, Mn2+
   enzyme: o-succinylbenzoate synthase [Bacillus subtilis], encoded by menC (BSU30780)
   enzyme: o-succinylbenzoate synthase [Arabidopsis thaliana], encoded by PHYLLO; located in chloroplast
5. 2-succinylbenzoate + coenzyme A + ATP => 4-(2'-carboxyphenyl)-4-oxobutyryl-CoA + AMP + diphosphate (EC 6.2.1.26; O-SUCCINYLBENZOATE-COA-LIG-RXN)
   enzyme: 2-succinylbenzoate--CoA ligase [Enterococcus faecalis], encoded by menE (EF_0446)
   enzyme: o-succinylbenzoate--CoA ligase [Synechocystis sp. PCC 6803], encoded by menE (Q55182)
   enzyme: 2-succinylbenzoate--CoA ligase [Bacillus subtilis], encoded by menE (BSU30790)
   enzyme: o-succinylbenzoate—CoA ligase [Escherichia coli], encoded by menE (b2260); cofactors: Mg2+; inhibited by Fe2+, Hg2+, diethylpyrocarbonate; located in cytosol
6. H+ + 4-(2'-carboxyphenyl)-4-oxobutyryl-CoA => 1,4-dihydroxy-2-naphthoyl-CoA + H2O (EC 4.1.3.36; NAPHTHOATE-SYN-RXN)
   enzyme: naphthoyl-CoA synthase [Bacillus subtilis], encoded by menB (BSU30800)
   enzyme: 1,4-dihydroxy-2-naphthoyl-CoA synthase [Escherichia coli], encoded by menB (b2262); cofactors: hydrogencarbonate; inhibited by 1,4-dihydroxy-2-naphthoyl-CoA (competitive), nitrate (competitive); located in cytosol
   enzyme: naphthoyl-CoA synthase [Synechocystis sp. PCC 6803], encoded by menB (P73495)
   enzyme: naphthoyl-CoA synthase [Mycobacterium tuberculosis], encoded by menB (Rv0548c)
7. 1,4-dihydroxy-2-naphthoyl-CoA + H2O => H+ + 1,4-dihydroxy-2-naphthoate + coenzyme A (EC 3.1.2.28; RXN-9311)
   enzyme: 1,4-dihydroxy-2-naphthoyl-CoA thioesterase, gene not recorded (protein DHNA-CoA thioesterase)
   enzyme: 1,4-dihydroxy-2-naphthoyl-CoA thiolesterase, gene not recorded (protein PHYLLO [multifunctional])
   enzyme: 1,4-dihydroxy-2-naphthoyl-CoA hydrolase [Synechocystis sp. PCC 6803], encoded by slr0204
   enzyme: 1,4-dihydroxy-2-naphthoyl-CoA thioesterase [Arabidopsis thaliana], encoded by DHNAT2 (At5g48950); located in peroxisome
   enzyme: 1,4-dihydroxy-2-naphthoyl-CoA hydrolase [Escherichia coli], encoded by menI (b1686); located in cytosol
   enzyme: 1,4-dihydroxy-2-naphthoyl-CoA hydrolase [Arabidopsis thaliana], encoded by DHNAT1; located in peroxisome
   enzyme: 1,4-dihydroxy-2-naphthoyl-CoA hydrolase [Arabidopsis thaliana], encoded by PHYLLO; located in chloroplast
8. (2E,6E)-farnesyl diphosphate + 10 isopentenyl diphosphate => all-trans-tridecaprenyl diphosphate + 10 diphosphate (EC 2.5.1.-; RXN-9364)
   enzyme: Trans-dodecaprenyltranstransferase, gene not recorded
9. all-trans-tridecaprenyl diphosphate + 1,4-dihydroxy-2-naphthoate + H+ => demethylmenaquinol-13 + diphosphate + CO2 (EC 2.5.1.74; RXN-9365)
   no enzyme is linked to this step in the database
   follows step 7
10. S-adenosyl-L-methionine + demethylmenaquinol-13 => menaquinol-13 + S-adenosyl-L-homocysteine + H+ (EC 2.1.1.163; RXN-9366)
   no enzyme is linked to this step in the database

Genes (18): ICS1, pchA, vibC, menF, entC, dhbC, irp9, ICS, menD, PHYLLO, menH, menC, menE, menB, slr0204, DHNAT2, menI, DHNAT1

Identifier: PWY-5899
Synonyms: vitamin K2 biosynthesis; superpathway of menaquinone-13 biosynthesis
Pathway class: Menaquinol Biosynthesis
Sub-pathways: 2-carboxy-1,4-naphthoquinol biosynthesis; menaquinol-13 biosynthesis
Expected taxonomic range: Microbacteriaceae; Prevotellaceae
Key reactions: o-succinylbenzoate-CoA ligase
